Pathway: glycolysis
Organism: Glossina morsitans morsitans (Savannah tsetse fly)

Class: Carbohydrate degradation

Sub-pathway: pyruvate from D-glyceraldehyde 3-phosphate
Step 1 of 5: Glyceraldehyde-3-phosphate dehydrogenase, gene Gapdh, UniProt Q4U3L0, EC 1.2.1.12
  D-glyceraldehyde 3-phosphate + phosphate + NAD(+) = (2R)-3-phospho-glyceroyl phosphate + NADH + H(+) [RHEA:10300]
  Location: Cytoplasm
